Fission yeast priRNA pathway
Argonaute-dependent small RNAs derived from single-stranded, non-structured precursors. Li-Ling Chak, et al. Front Genet. 2014;5:172. PMC4050365, F3

Fission yeast priRNA pathway. (A) Bidirectional transcription from pericentromeric repeat sequences produces products that are processed into fragments, possibly through RNA degradation or other unknown mechanism. priRNA (primal RNA) precursor are bound by Ago1 and trimmed on the 3′ end by an exonuclease Triman. The loaded Ago1 with priRNA can find the nascent transcription by RNA Polymerase II in the chromatin, and recruits RNA-dependent polymerase complex (RDRC) containing Rdp1, Hrr1, and Cid12. Dicer cleaves the dsRNA to form siRNA. The siRNA can be loaded to Ago1 that continues the positive feedback cycle. The mature Ago1–siRNA complex recruits factors required for nucleation and spreading of heterochromatin to form pericentromeric heterochromatin. (B) priRNAs from mRNAs. In wild-type yeast, the exosome degrades RNA fragments. However, in mutants of exosome components, the priRNA pathway can operate more actively on mRNAs due to the lack of competition with the exosome.

Candidate Homo sapiens genes, from OCR of the figure and alias matching: AGO1, ERVK-9, ERVK-11, ERVK-19, SLC1A5, NR1H4, DICER1
